Pathway figure: T-cell development and differentiation
Paper: The Effects of TLR Activation on T-Cell Development and Differentiation. Bo Jin, et al. Clin Dev Immunol. 2012;2012:836485. PMC3376488, F2
Candidate Homo sapiens genes, from OCR of the figure and alias matching: SOS1, IL16, STAT3, IL6, TOE1

Caption: T-cell development and differentiation. It is believed that thymic lymphoid progenitor cells are derived from circulating hematopoietic stem cells originating from the bone marrow. The initial CD4/CD8 double-negative (DN) thymocytes migrate from the corticomedullary junction to the subcapsular region of the cortex and sequentially transform into DN1 (CD44+CD25−), DN2 (CD44+CD25+), DN3 (CD44−CD25+), DN4 (CD44−CD25−) and pre-DP cells, which weakly express CD4, CD8, CD25 and CD44. Then CD4/CD8 double-positive (DP) thymocytes under the influence of a guanine nucleotide exchange factor for Ras, Sos1 develop TCRαβ surface expression. cTECs present self-peptide-MHC complexes to TCRαβ to induce clonal deletion or thymocytes developing into CD4 or CD8 SP cell lineage. nTreg cell development possibly begins at the DP stage. Foxp3+ DP thymocytes with a functional IL-7 receptor and upregulated expression of Bcl-2 protect themselves from being negative selected. Foxp3+ DP thymocytes with CD103 expression are possible precursors of Foxp3+ CD8+ SP cells and finally differentiate into nTreg cells. SP cells move to the medulla through CCR7-mediated chemotaxis and interact with mTECs, which promiscuously express multifarious “tissue-specific” antigens. These antigens are taken up by DCs and cross-presented to developing thymocytes to induce negative selection establishing self-tolerance or nTreg lineage development. Circulating DCs bearing peripheral tissue antigens are also recruited intrathymically for cross-presentation. mTECs are also able to serve as APCs to induce nTreg lineage development and negative selection. Hassall's corpuscles are required to support nascent nTreg cell development. Positively selected mature thymocytes migrate through perivascular space in the corticomedullary junction and medulla and become peripheral naive T lymphocytes. When infection occurs, APCs process antigen and present epitope in combination with MHC molecules to TCR on the T-cell membrane in the presence of co-stimulatory molecules and with the help of specific cytokines to induce T-cell differentiation. IL-12 and IFN-γ are essential for the induction of Th1 cell. IL-4 and IL-2 are required for naive CD4+ T-cell differentiation into IL-4-producing Th2 cells. TGF-β stimulates naive CD4+ T cell to differentiate into Th17 cells in the presence of IL-6 or induces iTreg cell in the presence of IL-2. Th17 cells can also be induced by an alternative pathway through the cooperation of TGF-β and IL-21 without the participation of IL-6. Tfh cells are induced with the help of IL-6 (mice) or IL-12 (human) to produce IL-21, which backfeeds to promote Tfh cell differentiation. As a major transcription factor, T-bet along with STAT4 and STAT1 is essential for Th1 cell differentiation. Activated Th1 cell can produce IFN-γ and IL-2 to help CD8+ effector T-cell functioning. GATA3 is the Th2 master regulator. STAT6 and STAT5 are essential in Th2 cell differentiation and expansion. STAT3 cooperates with STAT6 in promoting Th2 cell development. TCF-1 participates in GATA3 activation and promotes STAT6-independent IL-4-producing Th2 cell differentiation. Th2 cells secrete IL-4, IL-5 and IL-13 to boost antibody production in B cells against extracellular parasites. Production of IL-17 by Th17 cells is ROR-γt and ROR-α dependent. STAT3 is involved in Th17 cell differentiation, expansion and maintenance. Th17 cells participate in the immune response against extracellular bacteria by production of IL-17. Treg cell development is controlled by Foxp3 that is required for Treg lineage commitment, differentiation, expansion and function. STAT5 promotes Treg cell development by enhanced expression of Foxp3. Treg cells play a critical role in maintaining homeostasis and immune tolerance by suppression of effector cell in a cell-contact or cytokine-mediated pattern. Lineage commitment of Tfh cell is controlled by Bcl-6, while Blimp-1 plays an inhibitory effect on Tfh cell generation and function. STAT3 is necessary for Tfh cell development. Tfh cells interact with B cells in germinal center to induce generation of long-lived plasma cells and memory B cells. Naive CD8+ T cell primed by signals from TCR and co-stimulatory molecules differentiate into early effector cell expressing transcription factor T-bet and cytotoxic cytokines, for example, IFN-γ, TNF-α to acquire partial cytolytic abilities. The early effector cell further differentiates into late effector cell or memory cell, and this is determined by multiple factors such as the strength of IL-2R and the presence of IL-12, the presence of distinct amounts of intracellular components such as proteasome, T-bet, CD8 and IL-7Rα, or the potency of TCR signals. T-bet and Blimp-1 are responsible for IFN-γ expression and participate in the cytolytic gene expression, for example, Granyeme B, Perforin to induce short-lived effector CD8+ T cells. STAT5 plays a critical role in maintenance of phenotype of effector CD8+ T cells. Eomes and Bcl-6 expressions favor memory CD8+ T-cells differentiation. STAT5 activation also promotes memory CD8+ T-cell survival.
